A glycan

## Properties
  Mass: 1073
  Composition: (GlcNAc)2 (Man)4

Name of this glycan: (GlcNAc)2 (Man)4
KEGG glycan G01170

## Cross-references
  CCSD
  :
  2697
  3138
  5811
  5812
  5813
  5815
  5816
  5817
  5818
  5819
  5821
  5829
  17375
  18080
  18311
  19167
  20495
  21396
  22592
  25148
  27345
  33071
  37283
  40648
  GlyTouCan:
  G40915GX
  JCGGDB:
  JCGG-STR026767

## References
  Warren CD et al. The structures of oligosaccharides excreted by sheep with swainsonine toxicosis. J Biol Chem 263:15041-9 (1988) PMID:3139665
